MNXR129803: deoxyguanosine kinase

Reaction: D-2'-Deoxycarbocyclic guanosine + ATP = D-2'-Deoxycarbocyclic guanosine 5'-phosphate5'-phosphate + ADP
Not balanced or not checked.
Compounds:
- D-2'-Deoxycarbocyclic guanosine (MNXM164702; sabiorkM:25420)
- ATP (MNXM3; chebi:30616), C10H12N5O13P3, charge -4, SMILES NC1=NC=NC2=C1N=CN2[C@@H]1O[C@H](COP(=O)([O-])OP(=O)([O-])OP(=O)([O-])[O-])[C@@H](O)[C@H]1O
- D-2'-Deoxycarbocyclic guanosine 5'-phosphate5'-phosphate (MNXM167513; sabiorkM:25469)
- ADP (MNXM40333; chebi:456216), C10H12N5O10P2, charge -3, SMILES NC1=NC=NC2=C1N=CN2[C@@H]1O[C@H](COP(=O)([O-])OP(=O)([O-])[O-])[C@@H](O)[C@H]1O
EC numbers: 2.7.1.113 (deoxyguanosine kinase)

The same reaction in each source database:
- SABIO-RK 10529: ATP + D-2'-Deoxycarbocyclic guanosine = ADP + D-2'-Deoxycarbocyclic guanosine 5'-phosphate5'-phosphate
